Pyrimidine nucleotide metabolism: steps and enzymes across species

Class: Nucleotide metabolism. Curated in 7 organisms.

Members:
- Beta-ureidopropionase (EC 3.5.1.6), 6 proteins: 3-(carbamoylamino)propanoate + H2O + 2 H(+) = beta-alanine + NH4(+) + CO2; 3-(carbamoylamino)-2-methylpropanoate + H2O + 2 H(+) = (R)-3-amino-2-methylpropanoate + NH4(+) + CO2
- Dihydropyrimidinase CRMP (EC 3.5.2.2), 1 protein: 5,6-dihydrouracil + H2O = 3-(carbamoylamino)propanoate + H(+); 5,6-dihydrothymine + H2O = 3-(carbamoylamino)-2-methylpropanoate + H(+)
- Beta-ureidopropionase pyd3 (EC 3.5.1.6), 1 protein: 3-(carbamoylamino)-2-methylpropanoate + H2O + 2 H(+) = (R)-3-amino-2-methylpropanoate + NH4(+) + CO2; 3-(carbamoylamino)propanoate + H2O + 2 H(+) = beta-alanine + NH4(+) + CO2
- Dihydropyrimidine dehydrogenase [NADP(+)] su(r) (EC 1.3.1.2), 1 protein: 5,6-dihydrouracil + NADP(+) = uracil + NADPH + H(+); 5,6-dihydrothymine + NADP(+) = thymine + NADPH + H(+)
